Pathway figure: A schematic summary of the present findings
Paper: IRE1α-XBP1s pathway promotes prostate cancer by activating c-MYC signaling. Xia Sheng, et al. Nat Commun. 2019;10:323. PMC6345973, F6
Text mining of the figure suggests these Mus musculus genes: Ar, Xbp1, Myc

Caption: A schematic summary of the present findings. In PCa cells, the androgen receptor (AR) directly activates IRE1α expression, that can also be induced by various stressors on the cell. IRE1α then splices XBP1 mRNA and allows for XBP1s generation. XBP1s transcriptionally induces c-MYC expression, a potent oncoprotein that contributes to tumor progression (left panel). MKC8866 or siXBP1 inhibit XBP1s expression, resulting in significantly decreased c-MYC levels leading to tumor regression (right panel)
